MNXR116052: methylene-H4MPT reductase

Reaction: 5,10-methylenetetrahydromethanopterin (MNXM1103747) + a reduced factor 420 (MNXM5291) = 5-methyl-5,6,7,8-tetrahydromethanopterin (MNXM1103787) + an oxidized factor 420 (MNXM737667)
Not balanced or not checked.
Compounds:
- 5,10-methylenetetrahydromethanopterin (MNXM1103747; chebi:57818), C31H42N6O16P, charge -3, SMILES C[C@@H]1NC2=C(C(=O)NC(N)=N2)N2CN(C3=CC=C(C[C@H](O)[C@H](O)[C@H](O)CO[C@H]4O[C@H](COP(=O)([O-])O[C@@H](CCC(=O)[O-])C(=O)[O-])[C@@H](O)[C@H]4O)C=C3)[C@H](C)[C@@H]12
- a reduced factor 420 (MNXM5291; metacycM:Reduced-Factor-F420), C19H22N3O11P*, charge -1, SMILES [*]C(=O)[C@H](C)OP(=O)([O-])OC[C@@H](O)[C@@H](O)[C@@H](O)CN1C2=CC(O)=CC=C2CC2=C1NC(=O)NC2=O
- 5-methyl-5,6,7,8-tetrahydromethanopterin (MNXM1103787; chebi:58116), C31H44N6O16P, charge -3, SMILES C[C@@H]1NC2=C(C(=O)NC(N)=N2)N(C)[C@H]1[C@@H](C)NC1=CC=C(C[C@H](O)[C@H](O)[C@H](O)CO[C@H]2O[C@H](COP(=O)([O-])O[C@@H](CCC(=O)[O-])C(=O)[O-])[C@@H](O)[C@H]2O)C=C1
- an oxidized factor 420 (MNXM737667; metacycM:Oxidized-Factor-F420), C19H20N3O11P*, charge -1, SMILES [*]C(=O)[C@H](C)OP(=O)([O-])OC[C@@H](O)[C@@H](O)[C@@H](O)CN1C2=CC(O)=CC=C2C=C2C(=O)NC(=O)N=C21
EC numbers: 1.5.98.2 (5,10-methylenetetrahydromethanopterin reductase); 1.5.99.11 (Transferred entry: 1.5.98.2)

The same reaction in each source database:
- MetaCyc METHELENE-THMPT-OXI-RXN: 5-methyltetrahydromethanopterin + an oxidized factor 420 <=> 5,10-methylene-tetrahydromethanopterin + a reduced factor 420
- ModelSEED rxn20192 (methylene-H4MPT reductase; 5,10-methylenetetrahydromethanopterin cyclohydrolase; 5,10-methylenetetrahydromethanopterin reductase; 5-methyltetrahydromethanopterin:coenzyme-F420 oxidoreductase; METHELENE-THMPT-OXI-RXN.c; N5,N10-methylenetetrahydromethanopterin reductase; N5,N10-methylenetetrahydromethanopterin:coenzyme-F420 oxidoreductase; coenzyme F420-dependent N5,N10-methenyltetrahydromethanopterin reductase): H+ + 5-Methyl-H4MPT + Oxidized-Factor-F420 = 5,10-Methylenetetrahydromethanopterin + Reduced-Factor-F420
